Diphthine-methyl-ester-EF2 (cpd36246) in ModelSEED biochemistry

formula C14H24N4O3R2, charge 2; SMILES *[NH2+][C@@H](Cc1c[nH]c(CC[C@@H](C(=O)OC)[N+](C)(C)C)n1)C(*)=O

Synonyms: a [translation elongation factor 2]-diphthine methyl ester; a diphthine methyl ester in eEF-2; a diphthine methyl ester-[translation elongation factor 2]; diphthine methyl ester residue; methylated diphthine residue

MetaCyc Diphthine-methyl-ester-EF2; ChEBI 79005

Formed in:
- 4 S-Adenosyl-L-methionine + 2-(3-Carboxy-3-aminopropyl)-L-histidine <=> 4 S-Adenosyl-homocysteine + 2 H+ + Diphthine-methyl-ester-EF2 (rxn46358, EC 2.1.1.314)
Consumed in:
- H2O + Diphthine-methyl-ester-EF2 <=> H+ + Methanol + DIPHTINE (rxn44006, EC 3.1.1.97)